Relations of Homo sapiens ASPHD1 in Comparative Toxicogenomics Database, through Pathway Commons
Pathway Commons computed the links between genes from records about chemicals. Many just mean that two genes share a chemical or a treatment in the cited papers.

ASPHD1 has its expression controlled by NOG [PMID 27188386]; TGFB1 [PMID 30165855].
ASPHD1 is affected by 17beta-estradiol [PMID 23019147, 30165855]; 2,3,7,8-tetrachlorodibenzodioxine [PMID 20106945, 21632981, 29704546]; Arsenic [PMID 21291286]; CH-223191 [PMID 29704546]; N(alpha)-methyl-L-tryptophan [PMID 31054353]; Resveratrol [PMID 23557933]; all-trans-retinoic acid [PMID 23724009]; benzo[a]pyrene [PMID 32234424]; cisplatin [PMID 27392435]; clothianidin [PMID 31626844]; cyclosporin A [PMID 25562108, 27989131]; dicrotophos [PMID 28302478]; dorsomorphin [PMID 27188386]; entinostat [PMID 27188386]; lead(0) [PMID 22313790]; mercury dibromide [PMID 26272509, 27188386]; p-chloromercuribenzoic acid [PMID 26272509, 27188386]; phenylmercury acetate [PMID 26272509, 27188386]; quercetin [PMID 21632981]; sodium arsenite [PMID 21281968]; triclosan [PMID 30510588]; valproic acid [PMID 17963808, 23179753, 24383497, 25192806, 25979313, 26272509 and 3 more].